Organisms with evidence: Vitis vinifera, Arabidopsis thaliana, Saxifraga stolonifera
Source: PlantCyc 17.0

Steps:
1. (E)-caffeoyl-CoA + 2-oxoglutarate + dioxygen => 2,4,6-trihydroxycinnamoyl-CoA + succinate + CO2 (EC 1.14.11)
   enzyme: caffeoyll 2'-hydroxylase [Ipomoea batatas], encoded by C2'H (IbF6H2-1-1); evidence: PMID 22169019. Note: Ipomoea batatas (sweet potato) accumulates the coumarins umbelliferone and scopoletin after biotic and abiotic stresses. The C2'H gene encodes a bifunctional 2-oxoglutarate-dependent dioxygenase that catalyzes the ortho-hydroxylation of both feruloyl-CoA (an intermediate for the biosynthesis of scopoletin) and 4-coumaroyl-CoA (an intermediate for the biosynthesis of umbelliferone). A cDNA encoding the enzyme, named lb2-1-1 was isolated by PCR based on its similarity to the F6'H1 gene of Arabidopsis thaliana col. The cDNA was cloned with a His tag and expressed in Escherichia coli, and the recombinant protein was purified to homogeneity and characterized. The gene showed strong expression signals in underground stems and stems, but only slight expression in tuber tissues. The organism possesses a second gene that encodes a similar enzyme that is specific for feruloyl-CoA.
2. 2,4,6-trihydroxycinnamoyl-CoA => esculetin + coenzyme A (spontaneous)

Genes (1): C2'H

This is the pathway esculetin biosynthesis

Identifier: PWY-5349
Pathway class: Coumarins Biosynthesis
Expected taxonomic range: Magnoliopsida
References: PMID 16777424, 17565994, 20039636, 15826049, 20137795, 13806518

Summary:
Esculetin is a common coumarin that may form nonenzymatically from caffeic acid[PMID 13806518]. Nevertheless, enzymatic catalysis has been observed with a phenolase from Saxifraga stolonifera. Further involvement of enzymes beyond phenolase has not been determined. The isomerization reactions are likely spontaneous, while involvement of enzymes in hydroxylation and dehydroxylation reactions remains uncertain. As neither caffeate or esculetin have been reported from S. stolonifera, this pathway is likely relevant only for other plant species.
